Reaction: GDP-L-fucose + D-Galactosyl-N-acetyl-D-galactosaminyl-(N-acetylneuraminyl)-D-galactosyl-D-glucosylceramide <-> GDP + Fucosyl-GM1a (SABIO-RK)
MetaNetX Reaction: MNXR172637

Homo sapiens: type 2 galactoside ?-(1,2)-fucosyltransferase (EC 2.4.1.344), FUT1 (P19526). Source: Molecular cloning, chromosomal assignment and tissue-specific expression of a murine alpha(1,2)fucosyltransferase expressed in thymic and epididymal epithelial cells (PMID 9355741).
  - GDP-L-fucose + D-Galactosyl-N-acetyl-D-galactosaminyl-(N-acetylneuraminyl)-D-galactosyl-D-glucosylceramide => Fucosyl-GM1a + GDP; rate law Michaelis-Menten; recombinant; pH 6.5, 37 °C; Km(D-Galactosyl-N-acetyl-D-galactosaminyl-(N-acetylneuraminyl)-D-galactosyl-D-glucosylceramide) 8.2e-05 M, concentration(GDP-L-fucose) 3e-06 M
  - GDP-L-fucose + D-Galactosyl-N-acetyl-D-galactosaminyl-(N-acetylneuraminyl)-D-galactosyl-D-glucosylceramide => Fucosyl-GM1a + GDP; rate law Michaelis-Menten; recombinant; pH 6.5, 37 °C; concentration(D-Galactosyl-N-acetyl-D-galactosaminyl-(N-acetylneuraminyl)-D-galactosyl-D-glucosylceramide) 0.0003 M, Km(GDP-L-fucose) 7e-05 M, concentration(GDP-L-fucose) 5e-06 to 0.0005 M
Mus musculus: type 2 galactoside ?-(1,2)-fucosyltransferase (EC 2.4.1.344), Fut1 (O09160). Source: Molecular cloning, chromosomal assignment and tissue-specific expression of a murine alpha(1,2)fucosyltransferase expressed in thymic and epididymal epithelial cells (PMID 9355741).
  - GDP-L-fucose + D-Galactosyl-N-acetyl-D-galactosaminyl-(N-acetylneuraminyl)-D-galactosyl-D-glucosylceramide => Fucosyl-GM1a + GDP; rate law Michaelis-Menten; recombinant; pH 6.5, 37 °C; Km(D-Galactosyl-N-acetyl-D-galactosaminyl-(N-acetylneuraminyl)-D-galactosyl-D-glucosylceramide) 0.00011 M, concentration(GDP-L-fucose) 3e-06 M
  - D-Galactosyl-N-acetyl-D-galactosaminyl-(N-acetylneuraminyl)-D-galactosyl-D-glucosylceramide + GDP-L-fucose => Fucosyl-GM1a + GDP; rate law Michaelis-Menten; recombinant; pH 6.5, 37 °C; concentration(D-Galactosyl-N-acetyl-D-galactosaminyl-(N-acetylneuraminyl)-D-galactosyl-D-glucosylceramide) 0.0003 M, concentration(GDP-L-fucose) 5e-06 to 0.0005 M, Km(GDP-L-fucose) 1.6e-05 M